MNXR202162: reaction in the MetaNetX namespace

Reaction: octadecanoyl-CoA + 2-(9Z-octadecenoyl)-sn-glycero-3-phosphocholine = 1-octadecanoyl-2-(9Z-octadecenoyl)-sn-glycero-3-phosphocholine + CoA
Mass and charge balanced.
Compounds:
- octadecanoyl-CoA (MNXM1104352; chebi:57394), C39H66N7O17P3S, charge -4, SMILES CCCCCCCCCCCCCCCCCC(=O)SCCNC(=O)CCNC(=O)[C@H](O)C(C)(C)COP(=O)([O-])OP(=O)([O-])OC[C@H]1O[C@@H](N2C=NC3=C2N=CN=C3N)[C@H](O)[C@@H]1OP(=O)([O-])[O-]
- 2-(9Z-octadecenoyl)-sn-glycero-3-phosphocholine (MNXM1364346; chebi:76071), C26H52NO7P, charge 0, SMILES CCCCCCCC/C=C\CCCCCCCC(=O)O[C@H](CO)COP(=O)([O-])OCC[N+](C)(C)C
- 1-octadecanoyl-2-(9Z-octadecenoyl)-sn-glycero-3-phosphocholine (MNXM32526; chebi:75034), C44H86NO8P, charge 0, SMILES CCCCCCCC/C=C\CCCCCCCC(=O)O[C@H](COC(=O)CCCCCCCCCCCCCCCCC)COP(=O)([O-])OCC[N+](C)(C)C
- CoA (MNXM727276; chebi:57287), C21H32N7O16P3S, charge -4, SMILES CC(C)(COP(=O)([O-])OP(=O)([O-])OC[C@H]1O[C@@H](N2C=NC3=C2N=CN=C3N)[C@H](O)[C@@H]1OP(=O)([O-])[O-])[C@@H](O)C(=O)NCCC(=O)NCCS

The same reaction in each source database:
- Rhea 74799: 2-(9Z-octadecenoyl)-sn-glycero-3-phosphocholine + octadecanoyl-CoA = 1-octadecanoyl-2-(9Z-octadecenoyl)-sn-glycero-3-phosphocholine + CoA
